Sulfur Dioxide
organism not stated, Comparative Toxicogenomics Database, MeSH D013458

Interactions in context:
- Dinoprostone affects the reaction [Sulfur Dioxide results in increased expression of PTGS2] (PMID 21873648)
